Complex: RC complex, G2/M-phase-specific
Species: Homo sapiens
Database: CORUM
Description: CDK1 and cyclin B1 associate with RC complex only during G2/M-phase of cell cycle. DNA ligase I is not found in the RC complex during G2/M-phase.
Synonyms: Replication competent complex, G2/M-phase-specific
Functions: cell cycle checkpoint signaling; DNA binding; nucleus; chromosome; DNA replication; histone kinase activity
Cell line: HeLa cells
Purification: anti bait coimmunoprecipitation; cosedimentation through density gradient; molecular sieving
Reference: PMID 12006500

Subunits (19):
- POLD1 (DNA polymerase delta 1, catalytic subunit): DNA polymerase delta catalytic subunit
- POLE4 (DNA polymerase epsilon 4, accessory subunit): DNA polymerase epsilon subunit 4
- RPA2 (replication protein A2): Replication protein A 32 kDa subunit
- POLE (DNA polymerase epsilon, catalytic subunit): DNA polymerase epsilon catalytic subunit A
- POLD3 (DNA polymerase delta 3, accessory subunit): DNA polymerase delta subunit 3
- RPA1 (replication protein A1): Replication protein A 70 kDa DNA-binding subunit
- POLD4 (DNA polymerase delta 4, accessory subunit): DNA polymerase delta subunit 4
- PARP1 (poly(ADP-ribose) polymerase 1): Poly [ADP-ribose] polymerase 1
- POLD2 (DNA polymerase delta 2, accessory subunit): DNA polymerase delta subunit 2
- POLE2 (DNA polymerase epsilon 2, accessory subunit): DNA polymerase epsilon subunit 2
- POLA2 (DNA polymerase alpha 2, accessory subunit): DNA polymerase alpha subunit B
- TOP1 (DNA topoisomerase I): DNA topoisomerase 1
- RFC1 (replication factor C subunit 1): Replication factor C subunit 1
- RPA3 (replication protein A3): Replication protein A 14 kDa subunit
- POLA1 (DNA polymerase alpha 1, catalytic subunit): DNA polymerase alpha catalytic subunit
- POLE3 (DNA polymerase epsilon 3, accessory subunit): DNA polymerase epsilon subunit 3
- RFC2 (replication factor C subunit 2): Replication factor C subunit 2
- CDK1 (cyclin dependent kinase 1): Cyclin-dependent kinase 1
- CCNB1 (cyclin B1): G2/mitotic-specific cyclin-B1
